# CALM2 mutation
KEGG variant 805v1, Homo sapiens
Type: Loss of function
Gene: CALM2  calmodulin-2 isoform 2

Variations:
- mutations; OmimVar: 114182

Networks:
- Calcium signaling (nt06528)

Diseases:
- Long QT syndrome (H00720)

References:
- Prakash O et al. Calmodulin variant E140G associated with long QT syndrome impairs CaMKIIdelta autophosphorylation and L-type calcium channel inactivation. J Biol Chem 299:102777 (2023) PMID:36496072
